Organism: Rattus norvegicus
Source: miRTarBase
Content: experimentally tested microRNA to target interactions; genes are those of the organism named

Repressed targets with strong evidence (2):
- Brd4 (bromodomain containing 4): Immunoprecipitaion (IP), Luciferase reporter assay, qRT-PCR (site UCAGUGAAUCUGAGACUUGUAUU); PMID 34024119
- Wnt5a (Wnt family member 5A): Immunoprecipitaion (IP), Luciferase reporter assay, qRT-PCR; PMID 34024119

microRNA: rno-miR-381-3p
